Pathway: isopentenyl diphosphate biosynthesis via DXP pathway
Organism: Vibrio parahaemolyticus serotype O3:K6 (strain RIMD 2210633)

Class: Isoprenoid biosynthesis

Sub-pathway: isopentenyl diphosphate from 1-deoxy-D-xylulose 5-phosphate
Step 1 of 6: 1-deoxy-D-xylulose 5-phosphate reductoisomerase, gene dxr (VP2312), UniProt Q87ME3, EC 1.1.1.267
  1-deoxy-D-xylulose 5-phosphate + NADPH + H(+) => 2-C-methyl-D-erythritol 4-phosphate + NADP(+) [RHEA:13717]
  Cofactors: Mg(2+), Mn(2+)
  Evidence for the pathway: by sequence model
Step 2 of 6: 2-C-methyl-D-erythritol 4-phosphate cytidylyltransferase, gene ispD (VP2559), UniProt Q87LQ2, EC 2.7.7.60
  2-C-methyl-D-erythritol 4-phosphate + CTP + H(+) = 4-CDP-2-C-methyl-D-erythritol + diphosphate [RHEA:13429]
  Function: Catalyzes the formation of 4-diphosphocytidyl-2-C-methyl-D-erythritol from CTP and 2-C-methyl-D-erythritol 4-phosphate (MEP).
Step 3 of 6: 4-diphosphocytidyl-2-C-methyl-D-erythritol kinase, gene ispE (VP0740), UniProt Q87RN7, EC 2.7.1.148
  4-CDP-2-C-methyl-D-erythritol + ATP = 4-CDP-2-C-methyl-D-erythritol 2-phosphate + ADP + H(+) [RHEA:18437]
  Function: Catalyzes the phosphorylation of the position 2 hydroxy group of 4-diphosphocytidyl-2C-methyl-D-erythritol.
  Evidence for the pathway: by sequence model
Step 4 of 6: 2-C-methyl-D-erythritol 2,4-cyclodiphosphate synthase, gene ispF (VP2558), UniProt Q87LQ3, EC 4.6.1.12
  4-CDP-2-C-methyl-D-erythritol 2-phosphate = 2-C-methyl-D-erythritol 2,4-cyclic diphosphate + CMP [RHEA:23864]
  Cofactors: a divalent metal cation
  Evidence for the pathway: by sequence model
Step 5 of 6: 4-hydroxy-3-methylbut-2-en-1-yl diphosphate synthase (flavodoxin), gene ispG (VP0608), UniProt Q87S16, EC 1.17.7.3
  (2E)-4-hydroxy-3-methylbut-2-enyl diphosphate + oxidized [flavodoxin] + H2O + 2 H(+) = 2-C-methyl-D-erythritol 2,4-cyclic diphosphate + reduced [flavodoxin] [RHEA:43604]
  Cofactors: [4Fe-4S] cluster
  Evidence for the pathway: by sequence model
Step 6 of 6: 4-hydroxy-3-methylbut-2-enyl diphosphate reductase, gene ispH (VP0537), UniProt Q87S87, EC 1.17.7.4
  isopentenyl diphosphate + 2 oxidized [2Fe-2S]-[ferredoxin] + H2O = (2E)-4-hydroxy-3-methylbut-2-enyl diphosphate + 2 reduced [2Fe-2S]-[ferredoxin] + 2 H(+) [RHEA:24488]
  dimethylallyl diphosphate + 2 oxidized [2Fe-2S]-[ferredoxin] + H2O = (2E)-4-hydroxy-3-methylbut-2-enyl diphosphate + 2 reduced [2Fe-2S]-[ferredoxin] + 2 H(+) [RHEA:24825]
  Cofactors: [4Fe-4S] cluster
  Evidence for the pathway: by sequence model
